MNXR198940: oligopeptide-transporting ATPase

Reaction: L-alanyl-L-glutamine (MNXM1369382) [side 1] + H(+) (MNXM1) [side 1] + ADP (MNXM40333) [side 1] + phosphate (MNXM9) [side 1] = L-alanyl-L-glutamine (MNXM1369382) [side 2] + ATP (MNXM3) [side 1] + H2O (WATER) [side 1]
Mass and charge balanced. Transport between compartments.
EC numbers: 3.6.3.23 (Transferred entry: 7.4.2.6); 3.A.1.5.-

The same reaction in each source database:
- ModelSEED rxn05540 (oligopeptide-transporting ATPase; 3.6.3.23-RXN.ce.metaexp.CPD-13403_CPD-13403; ATP phosphohydrolase (oligopeptide-importing); Dipeptide transport via ABC system (ala-gln); oligopeptide permease): H2O [inside] + ATP [inside] + Ala-Gln [outside] = ADP [inside] + Phosphate [inside] + H+ [inside] + Ala-Gln [inside]
